Reaction: 1-O-trans-cinnamoyl-beta-D-glucopyranose:alcohol O-cinnamoyltransferase
KEGG reaction R04409

## Equation
trans-Cinnamoyl beta-D-glucoside + Methanol <=> Methyl cinnamate + D-Glucose

## Compounds
D-Glucose (C00031, C6H12O6)
Methanol (C00132, CH4O)
trans-Cinnamoyl beta-D-glucoside (C04164, C15H18O7)
Methyl cinnamate (C06358, C10H10O2)

## Substrate-product pairs
D-Glucose / trans-Cinnamoyl beta-D-glucoside (RC00055)
Methanol / Methyl cinnamate (RC00461)

## Enzymes
alcohol O-cinnamoyltransferase (EC 2.3.1.152)
